Murein Recycling in Plasmodium knowlesi strain H
Subsystem of iAM_Pk459, a genome-scale metabolic model of Plasmodium knowlesi strain H. It holds 1 reaction.
The model file names no subsystems; reactions are grouped by the subsystem or pathway that their identifiers have in BiGG, VMH, KEGG or MetaCyc, so a group may be only a fragment of its pathway.

1. N-acetylglucosamine kinase (ACGAMK), EC 2.7.1.59
   N-Acetyl-D-glucosamine + ATP → N-Acetyl-D-glucosamine 6-phosphate + ADP + H+  (cytosol)